Candidate Homo sapiens genes, from OCR of the figure and alias matching: STAT2, STAT4, IFNAR1

Caption: miR-200a is implicated in the type I interferon signaling pathway. (Top) Type I interferon signaling pathway comprised of miR-200a targets; (bottom) expression changes of miR-200a and its targets associated with the type I interferon pathway in r1918-infected samples. Red represents microRNA or targets that have increased expression in r1918-infected samples, relative to Tx/91-infected samples. Green represents microRNA or targets that have decreased expression in r1918-infected samples, relative to Tx/91-infected samples.
Paper: MicroRNA Expression and Virulence in Pandemic Influenza Virus-Infected Mice  . Yu Li, et al. J Virol. 2010 Mar;84(6):3023-3032. PMC2826040, F4
Pathway figure: miR-200a is implicated in the type I interferon signaling pathway
